Pathway figure: ATM: Functions of ATM Kinase and Its Relevance to Hereditary Tumors
Paper: ATM: Functions of ATM Kinase and Its Relevance to Hereditary Tumors. Sayaka Ueno, et al. Int J Mol Sci. 2022 Jan;23(1):523. PMC8745051, F2
Candidate Homo sapiens genes, from OCR of the figure and alias matching: BAX, H2AX, CDK2, RAD50, CDC25A, MRE11, BRCA1, CDC25C, CDK1

Caption: ATM signaling pathway in response to DSBs. ATM is recruited to sites of DSBs by the MRN complex. At the DSB site, ATM undergoes activation through acetylation by TIP60 and autophosphorylation. Direct interaction between the ATM and MRN complex is essential for ATM activation and monomerization. Activated ATM then phosphorylate H2AX surrounding the DSBs, which recruits more of the MRN complex to the site and forms a positive feedback loop between the MRN complex and ATM. ATM phosphorylates and activates a number of downstream targets that are essential for DNA damage repair (NHEJ and HR), cell cycle inhibition, and apoptosis. DNA damages are repaired through either NHEJ or HR in context of the cell cycle state.
